Reaction: NAD+ + H2O + p-Nitrobenzaldehyde <-> NADH + H+ + p-Nitrobenzoate (SABIO-RK)
MetaNetX Reaction: MNXR116218
MetaCyc Reaction: R363-RXN

Bos taurus: aldehyde dehydrogenase (NAD+) (EC 1.2.1.3).
  H2O + p-Nitrobenzaldehyde + NAD+ => H+ + NADH + p-Nitrobenzoate; rate law Michaelis-Menten; concentration(p-Nitrobenzaldehyde) 0 to 0.0025 M, kcat 0.23 s^-1, Vmax 2e-06 mol s^-1 g^-1, kcat/Km(p-Nitrobenzaldehyde) 6.765e+04 M^-1 s^-1, Km(p-Nitrobenzaldehyde) 0.034 M
Escherichia coli: aminobutyraldehyde dehydrogenase (EC 1.2.1.19), patD (P77674). Source: Crystal structure and kinetics identify Escherichia coli YdcW gene product as a medium-chain aldehyde dehydrogenase (PMID 15381418).
  NAD+ + p-Nitrobenzaldehyde + H2O => NADH + H+ + p-Nitrobenzoate; recombinant; pH 7.7, 22 °C; Vmax 1.133 ± 0.1 s^-1, concentration(NAD+) 0.0005 M, Vmax/Km(p-Nitrobenzaldehyde) 2267 M^-1 s^-1, Km(p-Nitrobenzaldehyde) 0.0005 ± 0.00015 M, concentration(p-Nitrobenzaldehyde) 0 to 0.1 M, concentration(unknown compound) 5e-07 to 1e-06 M
  H2O + p-Nitrobenzaldehyde + NAD+ => H+ + p-Nitrobenzoate + NADH; recombinant; pH 7.7, 22 °C; concentration(unknown compound) 5e-07 to 1e-06 M, concentration(p-Nitrobenzaldehyde) 0 to 0.1 M, Km(p-Nitrobenzaldehyde) 0.001 ± 0.00015 M, Vmax 1.867 ± 0.15 s^-1, concentration(NAD+) 0.0005 M
  H2O + NAD+ + p-Nitrobenzaldehyde => p-Nitrobenzoate + H+ + NADH; recombinant; pH 7.7, 22 °C; concentration(NAD+) 0.0005 M, Vmax 1.167 ± 0.08333 s^-1, Km(p-Nitrobenzaldehyde) 0.0006 ± 0.0001 M, concentration(unknown compound) 5e-07 to 1e-06 M, concentration(p-Nitrobenzaldehyde) 0 to 0.1 M
  H2O + NAD+ + p-Nitrobenzaldehyde => p-Nitrobenzoate + NADH + H+; recombinant; pH 7.7, 22 °C; concentration(unknown compound) 5e-07 to 1e-06 M, Vmax 1 ± 0.08333 s^-1, Km(NAD+) 0.0008 ± 0.0001 M, concentration(NAD+) 0 to 0.001 M, concentration(p-Nitrobenzaldehyde) 0.005 M
Homo sapiens: aldehyde dehydrogenase (NAD+) (EC 1.2.1.3), ALDH2 (P05091). Source: Kinetics and Specificity of Human Liver Aldehyde Dehydrogenases toward Aliphatic, Aromatic, and Fused Polycyclic Aldehydes (PMID 8605195).
  p-Nitrobenzaldehyde + NAD+ + H2O => p-Nitrobenzoate + H+ + NADH; tissue liver; pH 9.5, 25 °C; kcat 7.167 ± 0.5 s^-1, Km(p-Nitrobenzaldehyde) 7e-09 ± 2e-09 M
Homo sapiens: L-glutamate gamma-semialdehyde dehydrogenase (EC 1.2.1.88).
  H2O + p-Nitrobenzaldehyde + NAD+ => H+ + NADH + p-Nitrobenzoate; rate law Michaelis-Menten; pH 9, 25 °C; Vmax 2.833e-05 mol s^-1 g^-1, Vmax/Km(p-Nitrobenzaldehyde) 0.002333 l g^-1 s^-1, Km(p-Nitrobenzaldehyde) 0.0119 M, concentration(NAD+) 0.0005 M
Rattus norvegicus: aldehyde dehydrogenase (NAD+) (EC 1.2.1.3).
  H2O + NAD+ + p-Nitrobenzaldehyde => p-Nitrobenzoate + H+ + NADH; rate law Michaelis-Menten; pH 9.6, 25 °C; concentration(NAD+) 0.001 M, Vmax 2.683e-06 mol s^-1 g^-1, Km(p-Nitrobenzaldehyde) 5.3e-05 M
Rattus norvegicus: aldehyde dehydrogenase (NAD+) (EC 1.2.1.3), Aldh1a1 (P51647). Source: Involvement of serine 74 in the enzyme-coenzyme interaction of rat liver mitochondrial aldehyde dehydrogenase (PMID 8043582).
  p-Nitrobenzaldehyde + NAD+ + H2O => NADH + H+ + p-Nitrobenzoate; tissue liver; rate law Michaelis-Menten; recombinant; pH 7.4, 25 °C; Vmax/Km(p-Nitrobenzaldehyde) 45.83 l g^-1 s^-1, Km(p-Nitrobenzaldehyde) 1e-07 M, Vmax 4.583e-06 mol s^-1 g^-1
  NAD+ + p-Nitrobenzaldehyde + H2O => H+ + p-Nitrobenzoate + NADH; tissue liver; Vmax 4.167e-07 mol s^-1 g^-1, Vmax/Km(p-Nitrobenzaldehyde) 1.05 l g^-1 s^-1, Km(p-Nitrobenzaldehyde) 4e-07 M
Rattus norvegicus: aldehyde dehydrogenase [NAD(P)+] (EC 1.2.1.5).
  NAD+ + p-Nitrobenzaldehyde + H2O => NADH + H+ + p-Nitrobenzoate; rate law Michaelis-Menten; pH 9.6, 25 °C; Km(p-Nitrobenzaldehyde) 4.6e-06 M, Vmax 5.633e-06 mol s^-1 g^-1, concentration(NAD+) 0.001 M
Saccharomyces cerevisiae: aldehyde dehydrogenase [NAD(P)+] (EC 1.2.1.5).
  H2O + p-Nitrobenzaldehyde + NAD+ => H+ + p-Nitrobenzoate + NADH; pH 8, 25 °C; concentration(K+) 0.2 M, Km(p-Nitrobenzaldehyde) 2e-06 M, concentration(NAD+) 0.001 M